# ENDOG (endonuclease G)

Organism: Homo sapiens
Source: PhosphoSitePlus regulatory sites

Modified sites with a known effect (2):
- T128 phosphorylation: VHAYHRAtNADYRGS | domain Endonuclease_NS | function: protein degradation; molecular association, regulation | process: autophagy, induced; signaling pathway regulation | protein binding: 14-3-3 gamma (induced) | note: binding to 14-3-3 gamma inhibits 14-3-3 gamma binding to TSC2 and Vps34, inhibits mTOR signaling pathway, induces SQSTM1 degradation | PMID 33473107
- S288 phosphorylation: NILARAGsLKAITAG | function: protein degradation; molecular association, regulation | process: autophagy, induced; signaling pathway regulation | protein binding: 14-3-3 gamma (induced) | note: binding to 14-3-3 gamma inhibits 14-3-3 gamma binding to TSC2 and Vps34, inhibits mTOR signaling pathway, induces SQSTM1 degradation | PMID 33473107

Protein type: Apoptosis; Deoxyribonuclease; EC 3.1.30.-; Mitochondrial; Ribonuclease
UniProt: Q14249
